EPN1 (Homo sapiens): relations recorded in PhosphoSitePlus

EPN1 has its phosphorylation controlled by CDK1 [PMID 10764745].